Organism: Saccharomyces cerevisiae S288C
Source: YeastCyc 27.5

Steps:
1. formaldehyde + glutathione => S-(hydroxymethyl)glutathione (EC 4.4.1.22; spontaneous)
2. S-(hydroxymethyl)glutathione + NAD(P)+ => S-formylglutathione + NAD(P)H + H+ (EC 1.1.1.284)
   enzyme: S-hydroxymethyl-glutathione dehydrogenase, encoded by SFA1 (YDL168W); cofactors: Zn2+; evidence: experimental, PMID 8483449
3. S-formylglutathione + H2O => H+ + formate + glutathione (EC 3.1.2.12)
   enzyme: S-formylglutathione hydrolase, encoded by YJL068C
4. formate + NAD+ <=> CO2 + NADH (EC 1.17.1.9)
   enzyme: formate dehydrogenases, encoded by FDH1 (YOR388C)

Genes (3): SFA1, YJL068C, FDH1

This is the pathway formaldehyde oxidation II (glutathione-dependent)

Identifier: PWY-1801-YEAST
Synonyms: formaldehyde oxidation II (GSH-dependent)
Pathway class: Formaldehyde Oxidation
Evidence: computational, experimental
References: PMID 8631716

Summary:
Formaldehyde is formed by oxidative demethylation reactions in many plants and methylotrophic organisms, but Saccharomyces cerevisiae is a nonmethylotrophic yeast and cannot metabolize methanol to formaldehyde. However, S. cerevisiae is exposed to exogenous formaldehyde from plant material or in polluted air and water. Concentrations of formaldehyde of 1mM or higher are cytostatic or cytotoxic to haploid wild-type cells.

Any free formaldehyde in vivo spontaneously reacts with glutathione to form S-hydroxymethylglutathione [PMID 12913179], [PMID 8625422], [PMID 10427036]. The level of enzymes involved in the degradation of formaldehyde, such as Sfa1p and Yjl068p, determine the level of formaldehyde toxicity, and cells overproducing Sfa1p are resistant to formaldehyde and null mutants in either sfa1 or yjl068c are hypersensitive to formaldehyde. Sfa1p is induced in response to chemicals such as formaldehyde (FA), ethanol and methyl methanesulphonate, and Yjl068p is also induced in response to chemical stresses [PMID 7689168], [PMID 8625422], [PMID 10427036], [PMID 8483449], [PMID 2557161], [PMID 9990050], [PMID 11562456].

Formate dehydrogenase is encoded by FDH1/YOR388C and FDH2. In some strain backgrounds of S. cerevisiae, FDH2 is encoded by a continuous open reading frame comprised of YPL275W and YPL276W. However, in the systematic sequence of S288C, FDH2 is represented by these two separate open reading frames due to an in frame stop codon [PMID 11921099].
